ZNF780B (Homo sapiens): relations recorded in Comparative Toxicogenomics Database

ZNF780B is affected by 2,2',4,4'-Tetrabromodiphenyl ether [PMID 19095052]; Resveratrol [PMID 23557933]; all-trans-retinoic acid [PMID 33167477]; cadmium atom [PMID 35301059]; copper(II) oxide [PMID 22077320]; doxorubicin [PMID 29803840]; methylmercury chloride [PMID 28001369]; nickel atom [PMID 23195993]; propanal [PMID 26079696]; sodium arsenite [PMID 34032870]; sunitinib [PMID 31533062]; urethane [PMID 28818685]; valproic acid [PMID 25979313]; vorinostat [PMID 27188386].